Curated chemical-gene interactions, Comparative Toxicogenomics Database
Organism: Canis lupus familiaris

The compound results in increased phosphorylation of protein:
- MAPK1, MAPK3 (PMID 29306782)

Effects on cell and tissue processes:
- the compound results in increased neutrophil activation involved in immune response, in Blood (PMID 29306782)
- the compound results in increased reactive oxygen species biosynthetic process, in Blood (PMID 29306782)

Compound: Arsenic (MeSH D001151)
